Ndufaf1 (MGI:MGI:1916952)
Organism: Mus musculus
Type: Gene Ontology causal activity model

Other statements:
- Ndufaf1 (located in mitochondrion (part of brain)) [high throughput direct assay: PMID 14651853]
- Ndufaf1 (located in mitochondrion (part of heart)) [high throughput direct assay: PMID 14651853]
- Ndufaf1 (located in mitochondrion (part of liver)) [high throughput direct assay: PMID 14651853]
- Ndufaf1 (located in mitochondrion (part of metanephros)) [high throughput direct assay: PMID 14651853]
- Ndufaf1 (located in mitochondrion) [high throughput direct assay: PMID 18614015]